Pathway figure: Synergism of imipenem with fosfomycin associated with the active cell wall recycling and heteroresistance in Acinetobacter calcoaceticus-baumannii complex
Paper: Synergism of imipenem with fosfomycin associated with the active cell wall recycling and heteroresistance in Acinetobacter calcoaceticus-baumannii complex. Uthaibhorn Singkham-in, et al. Sci Rep. 2022;12:230. PMC8741973, F7

Caption: Summary of cell wall recycling gene expression and proposed mechanism of synergistic mechanism of imipenem and fosfomycin combination in A. baumannii A10 (A) and AB250 (B). The cell wall recycling expressions in Fig. were summarized in this scheme. Green and red symbols are represented the gene expression in the presence of 0.5× fosfomycin MIC and in the combination of 0.5× fosfomycin MIC and 1× imipenem MIC, respectively. Upward arrows, downward arrows, and equal arrows are represented upregulation, downregulation, and not change of expression compared to without antibiotic, respectively. Question marks and dash arrows are represented the proposed results that did not determined. Red words in the boxes are represented metabolites in the cell wall recycling pathway. Blue words in the boxes are represented metabolites in the de novo cell wall synthesis.
